Pathway: 1-deoxy-D-xylulose 5-phosphate biosynthesis
Organism: Shewanella baltica (strain OS185)

Class: Metabolic intermediate biosynthesis

Sub-pathway: 1-deoxy-D-xylulose 5-phosphate from D-glyceraldehyde 3-phosphate and pyruvate
Step 1 of 1: 1-deoxy-D-xylulose-5-phosphate synthase, gene dxs (Shew185_1343), UniProt A6WL04, EC 2.2.1.7
  D-glyceraldehyde 3-phosphate + pyruvate + H(+) = 1-deoxy-D-xylulose 5-phosphate + CO2 [RHEA:12605]
  Cofactors: Mg(2+), thiamine diphosphate
  Function: Catalyzes the acyloin condensation reaction between C atoms 2 and 3 of pyruvate and glyceraldehyde 3-phosphate to yield 1-deoxy-D-xylulose-5-phosphate (DXP).
  Evidence for the pathway: by sequence model
